Caption: Schematic representation of steps in echinocandin biosynthesis as exemplified by proposed pneumocandin biosynthetic pathway in Glarea lozoyensis (). KS, ketosynthase domain; AT, acyltransferase domain; DH, dehydratase domain; MT, methyltransferase; ER, enoylreductase domain; KR, ketoreductase domain; ACP, acyl carrier protein; A, adenylation domain; T, thiolation domain; C, condensation domain; CT, terminal condensation domain. All reactions have undergone some degree of functional analysis, except for GlOXY3 (?), which has been inferred because its gene is present only in Leotiomycete clusters encoding echinocandins with hydroxy-glutamine in their peptide core. The numbering of the adenylation domains of GLNRPS4 follows the order of peptide assembly.
Paper: Evolution of Chemical Diversity in Echinocandin Lipopeptide Antifungal Metabolites. Qun Yue, et al. Eukaryot Cell. 2015 Jul;14(7):698-718. PMC4486670, F1
Pathway figure: Schematic representation of steps in echinocandin biosynthesis as exemplified by proposed pneumocandin biosynthetic pathway in Glarea lozoyensis ()
